N1a-N1b:*-C1c:C1c-C1c
KEGG reaction class RC00283 (atom-type changes at the reaction centre, the different atoms and the matched atoms)

Substrate-product pairs:
Staphylopine / (2S)-2-Amino-4-{[(1R)-1-carboxy-2-(1H-imidazol-4-yl)ethyl]amino}butanoate
L-Lysine / D-Lysopine
L-Norvaline / (2S)-2-{[1-(R)-Carboxyethyl]amino}pentanoate
L-Arginine / Octopine
L-Arginine / Nopaline
L-Alanine / Alanopine

Reactions:
Staphylopine + NADP+ + H2O <=> (2S)-2-Amino-4-{[(1R)-1-carboxy-2-(1H-imidazol-4-yl)ethyl]amino}butanoate + Pyruvate + NADPH + H+ (R12237)
D-Lysopine + NADP+ + H2O <=> L-Lysine + Pyruvate + NADPH + H+ (R00452)
(2S)-2-{[1-(R)-Carboxyethyl]amino}pentanoate + NAD+ + H2O <=> L-Norvaline + Pyruvate + NADH + H+ (R03732)
Octopine + NAD+ + H2O <=> L-Arginine + Pyruvate + NADH + H+ (R00562)
Octopine + H2O + Acceptor <=> L-Arginine + Pyruvate + Reduced acceptor (R12707)
Nopaline + H2O + Acceptor <=> L-Arginine + 2-Oxoglutarate + Reduced acceptor (R12706)
Alanopine + NAD+ + H2O <=> L-Alanine + Pyruvate + NADH + H+ (R00398)
Nopaline + NADP+ + H2O <=> L-Arginine + 2-Oxoglutarate + NADPH + H+ (R00563)

Pathways:
Lysine degradation (rn00310)
Arginine and proline metabolism (rn00330)
D-Amino acid metabolism (rn00470)
Metabolic pathways (rn01100)

Orthologs:
D-nopaline dehydrogenase [EC:1.5.1.19] (K00296)
staphylopine/pseudopaline/yersinopine dehydrogenase [EC:1.5.1.52 1.5.1.58 1.5.1.-] (K23122)
D-octopine dehydrogenase [EC:1.5.1.11] (K23233)
nopaline oxidase subunit A (K24952)
nopaline oxidase subunit B (K24953)
octopine oxidase subunit A (K24954)
octopine oxidase subunit B (K24955)
